1-butanol dehydrogenase (quinone)
KEGG ortholog K20937
Symbol: boh
EC: 1.1.5.11

[Functional classification]
- KEGG Orthology (KO) > Not Included in Pathway or Brite > Unclassified: metabolism > Enzymes with EC numbers
- Enzymes > 1. Oxidoreductases > 1.1  Acting on the CH-OH group of donors > 1.1.5  With a quinone or similar compound as acceptor > 1.1.5.11  1-butanol dehydrogenase (quinone)

[Cross-references]
- COG: COG4993

[References]
- Vangnai AS et al. Two distinct alcohol dehydrogenases participate in butane metabolism by Pseudomonas butanovora. J Bacteriol 184:1916-24 (2002) doi:10.1128/JB.184.7.1916-1924.2002
